midaglizole
Canis lupus familiaris, Comparative Toxicogenomics Database, MeSH C032368

Effects on cell and tissue processes:
- Hexamethonium inhibits the reaction [midaglizole results in increased cardiac muscle contraction], in Myocardium (PMID 1675573)
- midaglizole results in increased cardiac muscle contraction, in Myocardium (PMID 1675573)
- Propranolol inhibits the reaction [midaglizole results in increased cardiac muscle contraction], in Myocardium (PMID 1675573)
- midaglizole affects regulation of blood pressure, in Cardiovascular System (PMID 1675573)
- midaglizole affects regulation of heart rate, in Heart (PMID 1675573)
- midaglizole inhibits the reaction [Xylazine results in increased vasoconstriction], in Pulmonary Veins (PMID 2565395)
- midaglizole results in increased vasoconstriction, in Mesenteric Arteries (PMID 1675573)
- midaglizole results in increased vasoconstriction, in Kidney (PMID 1675573)
- Hexamethonium inhibits the reaction [midaglizole results in increased vasodilation], in Femoral Artery (PMID 1675573)
- midaglizole results in increased vasodilation, in Femoral Artery (PMID 1675573)
